dehydroevodiamine
Rattus norvegicus, Comparative Toxicogenomics Database, MeSH C028633

Dehydroevodiamine results in decreased activity of protein:
- Ache (PMID 8923803)
